MNXR114540: 6-deoxy-6-sulfo-D-glucono-1,5-lactone lactonohydrolase

Reaction: 6-deoxy-6-sulfo-D-gluconate + H(+) = 6-deoxy-6-sulfo-D-glucono-1,5-lactone + H2O
Mass and charge balanced.
Compounds:
- 6-deoxy-6-sulfo-D-gluconate (MNXM162460; chebi:88093), C6H10O9S, charge -2, SMILES O=C([O-])[C@H](O)[C@@H](O)[C@H](O)[C@H](O)CS(=O)(=O)[O-]
- H(+) (MNXM1; mnx:PROTON), H, charge 1, SMILES [H+]
- 6-deoxy-6-sulfo-D-glucono-1,5-lactone (MNXM162461; chebi:88091), C6H9O8S, charge -1, SMILES O=C1O[C@H](CS(=O)(=O)[O-])[C@@H](O)[C@H](O)[C@H]1O
- H2O (WATER; mnx:WATER), H2O, charge 0, SMILES [H]O[H]
EC numbers: 3.1.1.99 (6-deoxy-6-sulfogluconolactonase)

The same reaction in each source database:
- KEGG R11242 (6-deoxy-6-sulfo-D-glucono-1,5-lactone lactonohydrolase): 6-Deoxy-6-sulfo-D-glucono-1,5-lactone + H2O <=> 6-Deoxy-6-sulfo-D-gluconate
- MetaCyc RXN-17095: 6-deoxy-6-sulfo-D-glucono-1,5-lactone + H2O => 6-deoxy-6-sulfo-D-gluconate + H+
- Rhea 47908: 6-deoxy-6-sulfo-D-glucono-1,5-lactone + H2O = 6-deoxy-6-sulfo-D-gluconate + H(+)
- ModelSEED rxn41692: H2O + 6-deoxy-6-sulfo-D-glucono-1,5-lactone = H+ + 6-deoxy-6-sulfo-D-gluconate
